UDP-N-acetyl-alpha-D-glucosamine biosynthesis in Streptococcus equi subsp. zooepidemicus (strain ATCC 35246 / C74-63)

Class: Nucleotide-sugar biosynthesis

Sub-pathway: N-acetyl-alpha-D-glucosamine 1-phosphate from alpha-D-glucosamine 6-phosphate (route II)
Step 2 of 2: Bifunctional protein GlmU, gene glmU (SeseC_00234), UniProt Q8GQP7, EC 2.7.7.23, 2.3.1.157
  alpha-D-glucosamine 1-phosphate + acetyl-CoA = N-acetyl-alpha-D-glucosamine 1-phosphate + CoA + H(+) [RHEA:13725]
  N-acetyl-alpha-D-glucosamine 1-phosphate + UTP + H(+) = UDP-N-acetyl-alpha-D-glucosamine + diphosphate [RHEA:13509]
  Cofactors: Mg(2+)
  Location: Cytoplasm
  Evidence for the pathway: by sequence model

Sub-pathway: UDP-N-acetyl-alpha-D-glucosamine from N-acetyl-alpha-D-glucosamine 1-phosphate
Step 1 of 1: Bifunctional protein GlmU, gene glmU (SeseC_00234), UniProt Q8GQP7, EC 2.7.7.23, 2.3.1.157
  alpha-D-glucosamine 1-phosphate + acetyl-CoA = N-acetyl-alpha-D-glucosamine 1-phosphate + CoA + H(+) [RHEA:13725]
  N-acetyl-alpha-D-glucosamine 1-phosphate + UTP + H(+) = UDP-N-acetyl-alpha-D-glucosamine + diphosphate [RHEA:13509]
  Cofactors: Mg(2+)
  Location: Cytoplasm
  Evidence for the pathway: by sequence model
